Transcription factor: BCL2 (BCL2 apoptosis regulator)
Species: Homo sapiens
Database: OmniPath curated transcription factor targets

Targets, with the resources that list them (1):
- ATF4 (activating transcription factor 4): KEGG
